Type: antibody, approved drug

Targets:
programmed cell death 1 (CD279) [PDCD1] (antibody, binding, selective; pKd 10.0; human)
programmed cell death 1 (CD279) [PDCD1] (antibody, binding, selective; pKd 8.1; human; PMID 34972111)

Ligand: pembrolizumab